Biosynthesis of various secondary metabolites - part 3 - general in Dolosigranulum pigrum
Subsystem of iDPM21RW: Model of Dolosigranulum pigrum 83VPs KB5 (BioModels MODEL2012220003), a genome-scale metabolic model of Dolosigranulum pigrum. It holds 1 reaction and 1 gene.

- Acetyl-CoA + L-Serine <-> O-Acetyl-L-serine + Coenzyme A in the cytosol. Serine O-acetyltransferase (EC 2.3.1.30), encoded by WP_077862601.1.